Reactions recorded in BMDB (Bos taurus)

DG(14:0/18:4(6Z,9Z,12Z,15Z)/0:0) + 5Z,8Z,11Z,14Z-eicosatetraenonyl-CoA => TG(14:0/18:4(6Z,9Z,12Z,15Z)/20:4(5Z,8Z,11Z,14Z)) + Coenzyme A; enzyme: diacylglycerol o-acyltransferase 1
DG(14:0/18:4(6Z,9Z,12Z,15Z)/0:0) + Docosanoyl-CoA => TG(14:0/18:4(6Z,9Z,12Z,15Z)/22:0)[iso6] + Coenzyme A; enzyme: diacylglycerol o-acyltransferase 1
DG(14:0/18:4(6Z,9Z,12Z,15Z)/0:0) + Erucoyl-CoA => TG(14:0/18:4(6Z,9Z,12Z,15Z)/22:1(13Z)) + Coenzyme A; enzyme: diacylglycerol o-acyltransferase 1
DG(14:0/18:4(6Z,9Z,12Z,15Z)/0:0) + Clupanodonyl CoA => TG(14:0/18:4(6Z,9Z,12Z,15Z)/22:5(7Z,10Z,13Z,16Z,19Z)) + Coenzyme A; enzyme: diacylglycerol o-acyltransferase 1
DG(14:0/18:4(6Z,9Z,12Z,15Z)/0:0) + Tetracosanoyl-CoA => TG(14:0/18:4(6Z,9Z,12Z,15Z)/24:0) + Coenzyme A; enzyme: diacylglycerol o-acyltransferase 1
DG(14:0/20:0/0:0) + Eicosanoyl-CoA => TG(14:0/20:0/20:0) + Coenzyme A; enzyme: diacylglycerol o-acyltransferase 1
DG(14:0/20:0/0:0) + Gondoyl-CoA => TG(14:0/20:0/20:1(11Z)) + Coenzyme A; enzyme: diacylglycerol o-acyltransferase 1
DG(14:0/20:0/0:0) + 5Z,8Z,11Z,14Z-eicosatetraenonyl-CoA => TG(14:0/20:0/20:4(5Z,8Z,11Z,14Z))[iso6] + Coenzyme A; enzyme: diacylglycerol o-acyltransferase 1
DG(14:0/20:0/0:0) + Docosanoyl-CoA => TG(14:0/20:0/22:0) + Coenzyme A; enzyme: diacylglycerol o-acyltransferase 1
DG(14:0/20:0/0:0) + Erucoyl-CoA => TG(14:0/20:0/22:1(13Z)) + Coenzyme A; enzyme: diacylglycerol o-acyltransferase 1
DG(14:0/20:0/0:0) + Clupanodonyl CoA => TG(14:0/20:0/22:5(7Z,10Z,13Z,16Z,19Z)) + Coenzyme A; enzyme: diacylglycerol o-acyltransferase 1
DG(14:0/20:0/0:0) + Tetracosanoyl-CoA => TG(14:0/20:0/24:0) + Coenzyme A; enzyme: diacylglycerol o-acyltransferase 1
DG(14:0/20:1(11Z)/0:0) + Gondoyl-CoA => TG(14:0/20:1(11Z)/20:1(11Z))[iso3] + Coenzyme A; enzyme: diacylglycerol o-acyltransferase 1
DG(14:0/20:1(11Z)/0:0) + 5Z,8Z,11Z,14Z-eicosatetraenonyl-CoA => TG(14:0/20:1(11Z)/20:4(5Z,8Z,11Z,14Z))[iso6] + Coenzyme A; enzyme: diacylglycerol o-acyltransferase 1
DG(14:0/20:1(11Z)/0:0) + Docosanoyl-CoA => TG(14:0/20:1(11Z)/22:0) + Coenzyme A; enzyme: diacylglycerol o-acyltransferase 1
DG(14:0/20:1(11Z)/0:0) + Erucoyl-CoA => TG(14:0/20:1(11Z)/22:1(13Z)) + Coenzyme A; enzyme: diacylglycerol o-acyltransferase 1
DG(14:0/20:1(11Z)/0:0) + Clupanodonyl CoA => TG(14:0/20:1(11Z)/22:5(7Z,10Z,13Z,16Z,19Z))[iso6] + Coenzyme A; enzyme: diacylglycerol o-acyltransferase 1
DG(14:0/20:1(11Z)/0:0) + Tetracosanoyl-CoA => TG(14:0/20:1(11Z)/24:0) + Coenzyme A; enzyme: diacylglycerol o-acyltransferase 1
DG(14:0/20:2(11Z,14Z)/0:0) + 5Z,8Z,11Z,14Z-eicosatetraenonyl-CoA => TG(14:0/20:2(11Z,14Z)/20:4(5Z,8Z,11Z,14Z))[iso6] + Coenzyme A; enzyme: diacylglycerol o-acyltransferase 1
DG(14:0/20:2(11Z,14Z)/0:0) + Docosanoyl-CoA => TG(14:0/20:2n6/22:0) + Coenzyme A; enzyme: diacylglycerol o-acyltransferase 1
DG(14:0/20:2(11Z,14Z)/0:0) + Erucoyl-CoA => TG(14:0/20:2n6/22:1(13Z)) + Coenzyme A; enzyme: diacylglycerol o-acyltransferase 1
DG(14:0/20:2(11Z,14Z)/0:0) + Clupanodonyl CoA => TG(14:0/20:2n6/22:5(7Z,10Z,13Z,16Z,19Z)) + Coenzyme A; enzyme: diacylglycerol o-acyltransferase 1
DG(14:0/20:2(11Z,14Z)/0:0) + Tetracosanoyl-CoA => TG(14:0/20:2n6/24:0) + Coenzyme A; enzyme: diacylglycerol o-acyltransferase 1
DG(14:0/20:3(5Z,8Z,11Z)/0:0) + 5Z,8Z,11Z,14Z-eicosatetraenonyl-CoA => TG(14:0/20:3(5Z,8Z,11Z)/20:4(5Z,8Z,11Z,14Z)) + Coenzyme A; enzyme: diacylglycerol o-acyltransferase 1
DG(14:0/20:3(5Z,8Z,11Z)/0:0) + Docosanoyl-CoA => TG(14:0/20:3(5Z,8Z,11Z)/22:0) + Coenzyme A; enzyme: diacylglycerol o-acyltransferase 1
DG(14:0/20:3(5Z,8Z,11Z)/0:0) + Erucoyl-CoA => TG(14:0/20:3(5Z,8Z,11Z)/22:1(13Z)) + Coenzyme A; enzyme: diacylglycerol o-acyltransferase 1
DG(14:0/20:3(5Z,8Z,11Z)/0:0) + Clupanodonyl CoA => TG(14:0/20:3(5Z,8Z,11Z)/22:5(7Z,10Z,13Z,16Z,19Z)) + Coenzyme A; enzyme: diacylglycerol o-acyltransferase 1
DG(14:0/20:3(5Z,8Z,11Z)/0:0) + Tetracosanoyl-CoA => TG(14:0/20:3(5Z,8Z,11Z)/24:0) + Coenzyme A; enzyme: diacylglycerol o-acyltransferase 1
DG(14:0/20:3(8Z,11Z,14Z)/0:0) + 5Z,8Z,11Z,14Z-eicosatetraenonyl-CoA => TG(14:0/20:3n6/20:4(5Z,8Z,11Z,14Z)) + Coenzyme A; enzyme: diacylglycerol o-acyltransferase 1
DG(14:0/20:3(8Z,11Z,14Z)/0:0) + Docosanoyl-CoA => TG(14:0/20:3n6/22:0) + Coenzyme A; enzyme: diacylglycerol o-acyltransferase 1
DG(14:0/20:3(8Z,11Z,14Z)/0:0) + Erucoyl-CoA => TG(14:0/20:3n6/22:1(13Z)) + Coenzyme A; enzyme: diacylglycerol o-acyltransferase 1
DG(14:0/20:3(8Z,11Z,14Z)/0:0) + Clupanodonyl CoA => TG(14:0/20:3n6/22:5(7Z,10Z,13Z,16Z,19Z)) + Coenzyme A; enzyme: diacylglycerol o-acyltransferase 1
DG(14:0/20:3(8Z,11Z,14Z)/0:0) + Tetracosanoyl-CoA => TG(14:0/20:3n6/24:0) + Coenzyme A; enzyme: diacylglycerol o-acyltransferase 1
DG(14:0/20:4(5Z,8Z,11Z,14Z)/0:0) + 5Z,8Z,11Z,14Z-eicosatetraenonyl-CoA => TG(14:0/20:4(5Z,8Z,11Z,14Z)/20:4(5Z,8Z,11Z,14Z)) + Coenzyme A; enzyme: diacylglycerol o-acyltransferase 1
DG(14:0/20:4(5Z,8Z,11Z,14Z)/0:0) + Docosanoyl-CoA => TG(14:0/20:4(5Z,8Z,11Z,14Z)/22:0) + Coenzyme A; enzyme: diacylglycerol o-acyltransferase 1
DG(14:0/20:4(5Z,8Z,11Z,14Z)/0:0) + Erucoyl-CoA => TG(14:0/20:4(5Z,8Z,11Z,14Z)/22:1(13Z)) + Coenzyme A; enzyme: diacylglycerol o-acyltransferase 1
DG(14:0/20:4(5Z,8Z,11Z,14Z)/0:0) + Clupanodonyl CoA => TG(14:0/20:4(5Z,8Z,11Z,14Z)/22:5(7Z,10Z,13Z,16Z,19Z)) + Coenzyme A; enzyme: diacylglycerol o-acyltransferase 1
DG(14:0/20:4(5Z,8Z,11Z,14Z)/0:0) + Tetracosanoyl-CoA => TG(14:0/20:4(5Z,8Z,11Z,14Z)/24:0) + Coenzyme A; enzyme: diacylglycerol o-acyltransferase 1
DG(14:0/20:4(8Z,11Z,14Z,17Z)/0:0) + Docosanoyl-CoA => TG(14:0/20:4(8Z,11Z,14Z,17Z)/22:0) + Coenzyme A; enzyme: diacylglycerol o-acyltransferase 1
DG(14:0/20:4(8Z,11Z,14Z,17Z)/0:0) + Erucoyl-CoA => TG(14:0/20:4(8Z,11Z,14Z,17Z)/22:1(13Z)) + Coenzyme A; enzyme: diacylglycerol o-acyltransferase 1
DG(14:0/20:4(8Z,11Z,14Z,17Z)/0:0) + Clupanodonyl CoA => TG(14:0/20:4(8Z,11Z,14Z,17Z)/22:5(7Z,10Z,13Z,16Z,19Z)) + Coenzyme A; enzyme: diacylglycerol o-acyltransferase 1
DG(14:0/20:4(8Z,11Z,14Z,17Z)/0:0) + Tetracosanoyl-CoA => TG(14:0/20:4(8Z,11Z,14Z,17Z)/24:0) + Coenzyme A; enzyme: diacylglycerol o-acyltransferase 1
DG(14:0/20:5(5Z,8Z,11Z,14Z,17Z)/0:0) + Docosanoyl-CoA => TG(14:0/20:5(5Z,8Z,11Z,14Z,17Z)/22:0) + Coenzyme A; enzyme: diacylglycerol o-acyltransferase 1
DG(14:0/20:5(5Z,8Z,11Z,14Z,17Z)/0:0) + Erucoyl-CoA => TG(14:0/20:5(5Z,8Z,11Z,14Z,17Z)/22:1(13Z)) + Coenzyme A; enzyme: diacylglycerol o-acyltransferase 1
DG(14:0/20:5(5Z,8Z,11Z,14Z,17Z)/0:0) + Clupanodonyl CoA => TG(14:0/20:5(5Z,8Z,11Z,14Z,17Z)/22:5(7Z,10Z,13Z,16Z,19Z)) + Coenzyme A; enzyme: diacylglycerol o-acyltransferase 1
DG(14:0/20:5(5Z,8Z,11Z,14Z,17Z)/0:0) + Tetracosanoyl-CoA => TG(14:0/20:5(5Z,8Z,11Z,14Z,17Z)/24:0) + Coenzyme A; enzyme: diacylglycerol o-acyltransferase 1
DG(14:0/22:0/0:0) + Docosanoyl-CoA => TG(14:0/22:0/22:0) + Coenzyme A; enzyme: diacylglycerol o-acyltransferase 1
DG(14:0/22:0/0:0) + Erucoyl-CoA => TG(14:0/22:0/22:1(13Z)) + Coenzyme A; enzyme: diacylglycerol o-acyltransferase 1
DG(14:0/22:0/0:0) + Clupanodonyl CoA => TG(14:0/22:0/22:5(7Z,10Z,13Z,16Z,19Z)) + Coenzyme A; enzyme: diacylglycerol o-acyltransferase 1
DG(14:0/22:0/0:0) + Tetracosanoyl-CoA => TG(14:0/22:0/24:0) + Coenzyme A; enzyme: diacylglycerol o-acyltransferase 1
DG(14:0/22:1(13Z)/0:0) + Erucoyl-CoA => TG(14:0/22:1(13Z)/22:1(13Z)) + Coenzyme A; enzyme: diacylglycerol o-acyltransferase 1
DG(14:0/22:1(13Z)/0:0) + Clupanodonyl CoA => TG(14:0/22:1(13Z)/22:5(7Z,10Z,13Z,16Z,19Z)) + Coenzyme A; enzyme: diacylglycerol o-acyltransferase 1
DG(14:0/22:1(13Z)/0:0) + Tetracosanoyl-CoA => TG(14:0/22:1(13Z)/24:0) + Coenzyme A; enzyme: diacylglycerol o-acyltransferase 1
DG(14:0/22:2(13Z,16Z)/0:0) + Clupanodonyl CoA => TG(14:0/22:2(13Z,16Z)/22:5(7Z,10Z,13Z,16Z,19Z)) + Coenzyme A; enzyme: diacylglycerol o-acyltransferase 1
DG(14:0/22:2(13Z,16Z)/0:0) + Tetracosanoyl-CoA => TG(14:0/22:2(13Z,16Z)/24:0) + Coenzyme A; enzyme: diacylglycerol o-acyltransferase 1
DG(14:0/22:4(7Z,10Z,13Z,16Z)/0:0) + Clupanodonyl CoA => TG(14:0/22:4(7Z,10Z,13Z,16Z)/22:5(7Z,10Z,13Z,16Z,19Z)) + Coenzyme A; enzyme: diacylglycerol o-acyltransferase 1
DG(14:0/22:4(7Z,10Z,13Z,16Z)/0:0) + Tetracosanoyl-CoA => TG(14:0/22:4(7Z,10Z,13Z,16Z)/24:0) + Coenzyme A; enzyme: diacylglycerol o-acyltransferase 1
DG(14:0/22:5(4Z,7Z,10Z,13Z,16Z)/0:0) + Clupanodonyl CoA => TG(14:0/22:5(4Z,7Z,10Z,13Z,16Z)/22:5(7Z,10Z,13Z,16Z,19Z)) + Coenzyme A; enzyme: diacylglycerol o-acyltransferase 1
DG(14:0/22:5(4Z,7Z,10Z,13Z,16Z)/0:0) + Tetracosanoyl-CoA => TG(14:0/22:5(4Z,7Z,10Z,13Z,16Z)/24:0) + Coenzyme A; enzyme: diacylglycerol o-acyltransferase 1
DG(14:0/22:5(7Z,10Z,13Z,16Z,19Z)/0:0) + Clupanodonyl CoA => TG(14:0/22:5(7Z,10Z,13Z,16Z,19Z)/22:5(7Z,10Z,13Z,16Z,19Z)) + Coenzyme A; enzyme: diacylglycerol o-acyltransferase 1